Pyridoxal 5'-phosphate biosynthesis in Bifidobacterium longum (strain NCC 2705)

Class: Cofactor biosynthesis

Member: Pyridoxal 5'-phosphate synthase subunit PdxS, gene pdxS (BL1146), UniProt Q8G574, EC 4.3.3.6
  aldehydo-D-ribose 5-phosphate + D-glyceraldehyde 3-phosphate + L-glutamine = pyridoxal 5'-phosphate + L-glutamate + phosphate + 3 H2O + H(+) [RHEA:31507]
  Function: Catalyzes the formation of pyridoxal 5'-phosphate from ribose 5-phosphate (RBP), glyceraldehyde 3-phosphate (G3P) and ammonia. The ammonia is provided by the PdxT subunit. Can also use ribulose 5-phosphate and dihydroxyacetone phosphate as substrates, resulting from enzyme-catalyzed isomerization of RBP and G3P, respectively.
  Evidence for the pathway: by sequence model
Member: Pyridoxal 5'-phosphate synthase subunit PdxT, gene pdxT (BL1145), UniProt Q8G575, EC 4.3.3.6, 3.5.1.2
  aldehydo-D-ribose 5-phosphate + D-glyceraldehyde 3-phosphate + L-glutamine = pyridoxal 5'-phosphate + L-glutamate + phosphate + 3 H2O + H(+) [RHEA:31507]
  L-glutamine + H2O = L-glutamate + NH4(+) [RHEA:15889]
  Function: Catalyzes the hydrolysis of glutamine to glutamate and ammonia as part of the biosynthesis of pyridoxal 5'-phosphate. The resulting ammonia molecule is channeled to the active site of PdxS.
  Evidence for the pathway: by sequence model
